Relations of Homo sapiens PPP2R5CP in Comparative Toxicogenomics Database, through Pathway Commons

PPP2R5CP is affected by N-Nitrosopyrrolidine [PMID 32234424]; O-methyleugenol [PMID 32234424]; benzo[a]pyrene [PMID 32234424].